fazamorexant
Type: synthetic organic, approved drug

Targets:
1. OX1 receptor [HCRTR1] (antagonist, non-selective; pIC50 7.7; human)
2. OX2 receptor [HCRTR2] (antagonist, non-selective; pIC50 7.4; human)